Organism: Homo sapiens
Source: CancerGeneCensus, mutation type

Members (2):
- EXT1, PRKAR1A

Category: F;Mis;N;S;T